CYP3A5, cytochrome P450, family 3, subfamily A, polypeptide 5 (Homo sapiens)

Lipid-related gene in the LIPID MAPS Proteome Database (LMP000454). Gene ID 1577. UniProt P20815, B7Z3P6.

Synonyms: CP35; CYPIIIA5; P450PCN3; PCN3
Map Location: 7q21.1
EC Number: 1.14.14.1
Summary: This gene encodes a member of the cytochrome P450 superfamily of enzymes. The cytochrome P450 proteins are monooxygenases which catalyze many reactions involved in drug metabolism and synthesis of cholesterol, steroids and other lipids. The encoded protein metabolizes drugs as well as the steroid hormones testosterone and progesterone. This gene is part of a cluster of cytochrome P450 genes on chromosome 7q21.1. Two pseudogenes of this gene have been identified within this cluster on chromosome 7. Expression of this gene is widely variable among populations, and a single nucleotide polymorphism that affects transcript splicing has been associated with susceptibility to hypertensions. Alternative splicing results in multiple transcript variants. [provided by RefSeq, Apr 2014]
Catalytic Activity: RH + reduced flavoprotein + O(2) = ROH + oxidized flavoprotein + H(2)O.
Cofactor: Name=heme; Xref=ChEBI
Function: Cytochromes P450 are a group of heme-thiolate monooxygenases. In liver microsomes, this enzyme is involved in an NADPH-dependent electron transport pathway. It oxidizes a variety of structurally unrelated compounds, including steroids, fatty acids, and xenobiotics.
Induction: P450 can be induced to high levels in liver and other tissues by various foreign compounds, including drugs, pesticides, and carcinogens.
Similarity: Belongs to the cytochrome P450 family.
Subcellular Location: Endoplasmic reticulum membrane; Peripheral membrane protein. Microsome membrane; Peripheral membrane protein.
KEGG pathways: Chemical carcinogenesis; Steroid hormone biosynthesis
GO function: aromatase activity (IEA); heme binding (IEA); iron ion binding (IEA); monooxygenase activity (ISS); oxidoreductase activity (IDA); oxygen binding (TAS)
GO process: alkaloid catabolic process (IDA); drug catabolic process (IDA); oxidative demethylation (IDA); small molecule metabolic process (TAS); steroid metabolic process (TAS); xenobiotic metabolic process (TAS)
GO component: endoplasmic reticulum membrane (TAS); intracellular membrane-bounded organelle (TAS)
Domains: Cytochrome P450; Cytochrome P450, E-class, CYP3A; Cytochrome P450, E-class, group II; Cytochrome P450, conserved site